EC 2.5.1.28: dimethylallylcistransferase

Other names: neryl-diphosphate synthase
Class: Transferases (EC 2.-.-.-) > Transferring alkyl or aryl groups, other than methyl groups (EC 2.5.-.-) > Transferring alkyl or aryl groups, other than methyl groups (EC 2.5.1.-)
Reaction catalysed:
- isopentenyl diphosphate + dimethylallyl diphosphate = neryl diphosphate + diphosphate
Rhea reactions: isopentenyl diphosphate + dimethylallyl diphosphate = neryl diphosphate + diphosphate (RHEA:11328)
Comments:
- Will not use larger prenyl diphosphates as efficient donors.
Cofactors recorded on its proteins: Mg(2+) (1)

Swiss-Prot proteins (1 in 1 organisms):
- Solanum lycopersicum (Tomato) (Lycopersicon esculentum): CPT1 (C1K5M2)
